tpke11
Escherichia coli K-12 MG1655, RegulonDB 14.5

Location: 12163-15298, forward strand
Promoter sequences: the transcription start is the capital letter

Genes in order:
1. dnaK (b0014): chaperone protein DnaK
2. tpke11 (None)
3. dnaJ (b0015): chaperone protein DnaJ

Transcription units:
- tpke11. Weak evidence.
- dnaK, tpke11, dnaJ, from promoter dnaKp1 (sigma32), start -115 from dnaK, sequence gcacaaaaaatttttgcatctcccccttgatgacgtggtttacgaccccatttagtagtcAaccgcagtgagtgagtctgc. Strong evidence, PMID 2900239, 8898387, 31964733, 16952953, 32385082.
- dnaK, tpke11, dnaJ, from promoter dnaKp2 (sigma32), start -40 from dnaK, sequence gtctgcaaaaaaatgaaattgggcagttgaaaccagacgtttcgcccctattacagactcAcaaccacatgatgaccgaat. Strong evidence, PMID 3003085, 31964733, 16952953, 32385082.
- dnaK, tpke11, dnaJ, from promoter dnaKp3 (sigma32), start -19 from dnaK, sequence ggcagttgaaaccagacgtttcgcccctattacagactcacaaccacatgatgaccgaatAtatagtggagacgtttagat. Strong evidence, PMID 3003085, 31964733, 16952953, 32385082.
